UGT8 (Homo sapiens): relations recorded in HumanCyc
The pairs below are inferred automatically from reactions and complexes. Any citations are for those, not for the pair itself.

UGT8 catalyses a step that follows the step catalysed by ACOT8 [PMID 25519837]; DEGS1 [PMID 9125199]; GALC [PMID 9125199]; GALT [PMID 9125199, 25519837]; GBA1 [PMID 9125199]; GBA2 [PMID 9125199]; GBA3 [PMID 9125199, 17595169]; LCT [PMID 6790523, 9125199].
UGT8 catalyses a step that precedes the step catalysed by GALC [PMID 9125199]; NME1 [PMID 9125199, 9924799, 25519837]; NME2 [PMID 9125199, 9924799, 25519837]; NME2P1 [PMID 9125199, 25519837]; NME3 [PMID 9125199, 25519837]; NME4 [PMID 9098850, 9125199, 25519837]; NME5 [PMID 9125199, 25519837]; NME6 [PMID 9125199, 25519837]; NME7 [PMID 9125199, 25519837]; RRM1 [PMID 9125199, 16376858, 25519837]; RRM2 [PMID 9125199, 16376858, 25519837]; RRM2B [PMID 9125199, 25519837].
UGT8 controls consumption of 2-(2-hydroxyacyl)sphingosine [PMID 9125199]; chenodeoxycholate [PMID 25519837]; cholate [PMID 25519837]; deoxycholate [PMID 25519837].
UGT8 controls production of 1-(beta-D-galactosyl)-2-(2-hydroxyacyl)sphingosine [PMID 9125199].